Representation of the cell cycle control pathway within TIGR Orthologous Gene Alignment (TOGA)
Cross-Referencing Eukaryotic Genomes: TIGR Orthologous Gene Alignments (TOGA). Yuandan Lee, et al. Genome Res. 2002 Mar;12(3):493-502. PMC155294, Figure 4

Representation of the cell cycle control pathway within TIGR Orthologous Gene Alignment (TOGA). The regulatory molecules in the cell cycle are shown in green boxes together with the associated TOGA accession numbers (in italics). When there are multiple proteins for a single element of the pathway, the corresponding TOGA accessions are listed in the adjacent blue boxes (linked by pink bidirectional arrows). Genes associated with human diseases are shown in red.

Automatic matches of the figure's words to Homo sapiens gene names (unchecked): MDM2, BAX, ABL1, ATM, BCL2, CDK6, CDK4, CDK2, E2F1, E2F2, E2F3
